Pathway figure: Histone lactylation interference RNA m6A modification and immune microenvironment homeostasis in pulmonary arterial hypertension
Paper: Role of histone lactylation interference RNA m6A modification and immune microenvironment homeostasis in pulmonary arterial hypertension. Shuai-shuai Zhao, et al. Front Cell Dev Biol. 2023;11:1268646. PMC10522917, F3

Caption: Schematic of signaling pathways driving PASMC proliferation via hypoxia-induced glycolysis. High levels of lactate promote HIF production by increasing PFKFB3 expression, leading to PAECs dysfunction. After injury, PAECs secrete growth factors and proinflammatory cytokines through the paracrine pathway to promote PASMC proliferation. At the same time, PFKFB3 promoted PASMCs proliferation by activating calpain-2 and phosphorylating ERK1/2. In addition, hypoxia promotes HIF release, promotes glycolysis, and inhibits the tricarboxylic acid cycle, thereby increasing lactate levels, and the increase in lactate can also enhance HIF expression. Hypoxia may also promote the onset and development of PAH by activating the PI3K/AKT/mTOR/HIF-1α signaling pathway.
